Organism: Homo sapiens

Ligands in cell-cell communication lists:
- EPHA6 (Ephrin type-A receptor 6): listed by Baccin 2019 (via LIANA), ConnectomeDB2025, HPMR (via LIANA); most lists have ligand and receptor the other way round; inferred from the human pair; PMID 22568954
- EPHA7 (Ephrin type-A receptor 7): listed by Baccin 2019 (via LIANA), ConnectomeDB2025, OmniPath ligrecextra; most lists have ligand and receptor the other way round; inferred from the human pair; PMID 22568954
- EPHA8 (Ephrin type-A receptor 8): listed by Baccin 2019 (via LIANA), ConnectomeDB2025, OmniPath ligrecextra; most lists have ligand and receptor the other way round; inferred from the human pair; PMID 22568954
- EPHA2 (Ephrin type-A receptor 2): listed by Baccin 2019 (via LIANA), ConnectomeDB2025; most lists have ligand and receptor the other way round; PMID 15777695, 22568954
- EPHA3 (Ephrin type-A receptor 3): listed by Baccin 2019 (via LIANA), ConnectomeDB2025; most lists have ligand and receptor the other way round; inferred from the human pair; PMID 10958785, 22568954
- EPHA4 (Ephrin type-A receptor 4): listed by Baccin 2019 (via LIANA), ConnectomeDB2025; most lists have ligand and receptor the other way round; inferred from the human pair; PMID 22568954
- EPHA5 (Ephrin type-A receptor 5): listed by Baccin 2019 (via LIANA), ConnectomeDB2025; most lists have ligand and receptor the other way round; inferred from the human pair; PMID 22568954
- EPHA1 (Ephrin type-A receptor 1): listed by ConnectomeDB2025; most lists have ligand and receptor the other way round; inferred from the human pair; PMID 22568954
- EPHA10 (Ephrin type-A receptor 10): listed by ConnectomeDB2025; most lists have ligand and receptor the other way round; PMID 15777695
- EPHB2 (Ephrin type-B receptor 2): listed by ConnectomeDB2025; inferred from the human pair; PMID 22568954

Receptor: EFNA2
Protein name: Ephrin-A2